Organism: Homo sapiens
Source: DisGeNet, disease

Members (4):
- ABCB6, FZD5, PAX6, SALL2

Category: Coloboma of optic disc